# Male reproductive tract only
Organism: Homo sapiens
Source: UniProt tissue, tissue

Members (3):
DEFB119, DEFB121, DEFB123